Reaction: pool <-> ((STAT1_activated)(STAT1_activated)) + mRNA (SABIO-RK)

Mus musculus: enzyme, Stat1 (P42225). Source: Control mechanism of JAK/STAT signal transduction pathway (PMID 12527385).
  pool => ((STAT1_activated)(STAT1_activated)) + STAT1_activated + mRNA + ((STAT1_activated)(STAT1_activated)); tissue liver; bimolecular rate constant 1e+07 M^-1 s^-1, unimolecular rate constant 4e-07 M